Organism: Shewanella loihica (strain ATCC BAA-1088 / PV-4)

Sub-pathway: chorismate from D-erythrose 4-phosphate and phosphoenolpyruvate
Step 2 of 7: 3-dehydroquinate synthase, gene aroB (Shew_0214), UniProt A3Q9D8, EC 4.2.3.4
  7-phospho-2-dehydro-3-deoxy-D-arabino-heptonate = 3-dehydroquinate + phosphate [RHEA:21968]
  Cofactors: Co(2+), Zn(2+), NAD(+)
  Location: Cytoplasm
  Evidence for the pathway: by sequence model
Step 3 of 7: 3-dehydroquinate dehydratase, gene aroQ (Shew_3363), UniProt A3QID1, EC 4.2.1.10
  3-dehydroquinate = 3-dehydroshikimate + H2O [RHEA:21096]
  Function: Catalyzes a trans-dehydration via an enolate intermediate.
  Evidence for the pathway: by sequence model
Step 5 of 7: Shikimate kinase, gene aroK (Shew_0213), UniProt A3Q9D7, EC 2.7.1.71
  shikimate + ATP = 3-phosphoshikimate + ADP + H(+) [RHEA:13121]
  Cofactors: Mg(2+)
  Location: Cytoplasm
  Evidence for the pathway: by sequence model
Step 6 of 7: 3-phosphoshikimate 1-carboxyvinyltransferase, gene aroA (Shew_1952), UniProt A3QEC0, EC 2.5.1.19
  3-phosphoshikimate + phosphoenolpyruvate => 5-O-(1-carboxyvinyl)-3-phosphoshikimate + phosphate [RHEA:21256]
  Location: Cytoplasm
  Evidence for the pathway: by sequence model
Step 7 of 7: Chorismate synthase, gene aroC (Shew_2416), UniProt A3QFN4, EC 4.2.3.5
  5-O-(1-carboxyvinyl)-3-phosphoshikimate = chorismate + phosphate [RHEA:21020]
  Cofactors: FMNH2
  Evidence for the pathway: by sequence model

Pathway: chorismate biosynthesis (metabolic intermediate biosynthesis) in Shewanella loihica (strain ATCC BAA-1088 / PV-4).
